Pathway: N-acetylmuramate degradation
Organism: Brucella anthropi (strain ATCC 49188 / DSM 6882 / CCUG 24695 / JCM 21032 / LMG 3331 / NBRC 15819 / NCTC 12168 / Alc 37) (Ochrobactrum anthropi)

Class: Amino-sugar metabolism

Member: N-acetylmuramic acid 6-phosphate etherase, gene murQ (Oant_3125), UniProt A6X3M9, EC 4.2.1.126
  N-acetyl-D-muramate 6-phosphate + H2O = N-acetyl-D-glucosamine 6-phosphate + (R)-lactate [RHEA:26410]
  Function: Specifically catalyzes the cleavage of the D-lactyl ether substituent of MurNAc 6-phosphate, producing GlcNAc 6-phosphate and D-lactate. Together with AnmK, is also required for the utilization of anhydro-N-acetylmuramic acid (anhMurNAc) either imported from the medium or derived from its own cell wall murein, and thus plays a role in cell wall recycling.
  Evidence for the pathway: by sequence model
